Pathway: ADP-L-glycero-beta-D-manno-heptose biosynthesis
Organism: Escherichia coli O6:H1 (strain CFT073 / ATCC 700928 / UPEC)

Class: Nucleotide-sugar biosynthesis

Sub-pathway: ADP-L-glycero-beta-D-manno-heptose from D-glycero-beta-D-manno-heptose 7-phosphate
Step 1 of 4: Bifunctional protein HldE, gene hldE (c3800), UniProt Q8FDH5, EC 2.7.1.167, 2.7.7.70
  D-glycero-beta-D-manno-heptose 7-phosphate + ATP = D-glycero-beta-D-manno-heptose 1,7-bisphosphate + ADP + H(+) [RHEA:27473]
  D-glycero-beta-D-manno-heptose 1-phosphate + ATP + H(+) = ADP-D-glycero-beta-D-manno-heptose + diphosphate [RHEA:27465]
  Evidence for the pathway: by sequence model
Step 2 of 4: D-glycero-beta-D-manno-heptose-1,7-bisphosphate 7-phosphatase, gene gmhB (c0241), UniProt Q8FKZ1, EC 3.1.3.82
  D-glycero-beta-D-manno-heptose 1,7-bisphosphate + H2O = D-glycero-beta-D-manno-heptose 1-phosphate + phosphate [RHEA:28518]
  Cofactors: Mg(2+), Zn(2+)
  Location: Cytoplasm
  Function: Converts the D-glycero-beta-D-manno-heptose 1,7-bisphosphate intermediate into D-glycero-beta-D-manno-heptose 1-phosphate by removing the phosphate group at the C-7 position.
Step 3 of 4: Bifunctional protein HldE, gene hldE (c3800), UniProt Q8FDH5, EC 2.7.1.167, 2.7.7.70
  D-glycero-beta-D-manno-heptose 7-phosphate + ATP = D-glycero-beta-D-manno-heptose 1,7-bisphosphate + ADP + H(+) [RHEA:27473]
  D-glycero-beta-D-manno-heptose 1-phosphate + ATP + H(+) = ADP-D-glycero-beta-D-manno-heptose + diphosphate [RHEA:27465]
  Evidence for the pathway: by sequence model
Step 4 of 4: ADP-L-glycero-D-manno-heptose-6-epimerase, gene hldD (c4445), UniProt Q8FCA0, EC 5.1.3.20
  ADP-D-glycero-beta-D-manno-heptose = ADP-L-glycero-beta-D-manno-heptose [RHEA:17577]
  Cofactors: NADP(+)
  Evidence for the pathway: by sequence model
